Dihydrobiopterin
KEGG compound C00268
Also called: 6,7-Dihydrobiopterin; Quinoid-dihydrobiopterin; 6-[(1R,2S)-1,2-Dihydroxypropyl]-6,7-dihydropterin

## Properties
- Formula: C9H13N5O3
- Exact mass: 239.1018
- Mol weight: 239.23

## Reactions
- Dihydrobiopterin + NADH + H+ <=> Tetrahydrobiopterin + NAD+ (R01793, EC 1.5.1.34)
- Dihydrobiopterin + NADPH + H+ <=> Tetrahydrobiopterin + NADP+ (R01794, EC 1.5.1.34)
- Tetrahydrobiopterin + L-Phenylalanine + Oxygen <=> Dihydrobiopterin + L-Tyrosine + H2O (R01795, EC 1.14.16.1)
- Tetrahydrobiopterin + L-Tryptophan + Oxygen <=> 5-Hydroxy-L-tryptophan + Dihydrobiopterin + H2O (R01814, EC 1.14.16.4)
- Tetrahydrobiopterin + L-Tyrosine + Oxygen <=> 3,4-Dihydroxy-L-phenylalanine + Dihydrobiopterin + H2O (R01815, EC 1.14.16.2)
- 4a-Hydroxytetrahydrobiopterin <=> Dihydrobiopterin + H2O (R04734, EC 4.2.1.96)
- Dihydrobiopterin <=> 7,8-Dihydrobiopterin (R11767)

## Pathways
- Folate biosynthesis (map00790)
- Metabolic pathways (map01100)

## Cross-references
- PubChem: 3566
- ChEBI: 43120
- PDB-CCD: H2B[PDBj]
- J-GLOBAL: J959.455H
